Pathway figure: Scheme of the signaling pathways involved in the regulation of fiber type and fiber size by nerve activity in regenerating skeletal muscle
Paper: A protein kinase B-dependent and rapamycin-sensitive pathway controls skeletal muscle growth but not fiber type specification. Giorgia Pallafacchina, et al. Proc Natl Acad Sci U S A. 2002 Jul 9;99(14):9213-9218. PMC123120, F5
Text mining of the figure suggests these Homo sapiens genes: PPP3CB, PPP3CC, PPP3R2, PPP3R1, TRERF1, AKT1, PPP3CA

Caption: Scheme of the signaling pathways involved in the regulation of fiber type and fiber size by nerve activity in regenerating skeletal muscle. The scheme is based on the results of the present study and previous works on the role of Ras–mitogen-activated protein kinase (MAPK) () and calcineurin () in regenerating rat soleus muscle between day 3 and day 10 after bupivacaine injury.
